Caption: Possible mechanism of intensive care unit-acquired weakness (ICU-AW). Muscle atrophy is caused by an imbalance between protein synthesis and degradation. The ubiquitin–proteasome pathway and autophagy–lysosome system are activated during this period, leading to massive degradation of muscle proteins. ROS released after mitochondrial damage also induce proteolysis. The agrin-MuSK-Lrp4 signaling pathway is impaired during abnormal NMJ function, leading to muscle atrophy. Finally, inflammatory factors can cause axonal swelling in motor neurons, resulting in neurapraxia.
Paper: Intensive Care Unit-Acquired Weakness: A Review of Recent Progress With a Look Toward the Future. Wenkang Wang, et al. Front Med (Lausanne). 2020;7:559789. PMC7719824, Figure 1
Pathway figure: Possible mechanism of intensive care unit-acquired weakness (ICU-AW)
